# cg3388 regulon

Organism: Corynebacterium glutamicum ATCC 13032
Source: Abasy Atlas

Activated targets (3):
- cg3386, maleylacetate reductase: weak evidence
- catA3 (cg3385), catechol 1,2-dioxygenase: weak evidence
- iolT2 (cg3387), major facilitator superfamily permease: weak evidence
